Organism: Homo sapiens
Source: miRTarBase
Content: experimentally tested microRNA to target interactions; genes are those of the organism named

Weak evidence from HITS-CLIP, PMID 19536157 (7):
BTNL3, DPYSL5, PGPEP1, RBM48, SCAND3, ZCCHC24, ZNF503

Weak evidence from HITS-CLIP, PMID 22927820 (2):
SNX27 ZNF674

Weak evidence from HITS-CLIP, PMID 23313552 (89):
- ADIPOQ (adiponectin, C1Q and collagen domain containing)
- AGBL5 (AGBL carboxypeptidase 5)
- AGXT2 (alanine--glyoxylate aminotransferase 2)
- ANKRD40 (ankyrin repeat domain 40)
- ARL10 (ARF like GTPase 10)
- ASXL2 (ASXL transcriptional regulator 2)
- ATP6AP1 (ATPase H+ transporting accessory protein 1)
- C11orf58 (chromosome 11 open reading frame 58)
- C3 (complement C3)
- CACNG8 (calcium voltage-gated channel auxiliary subunit gamma 8)
- CAMLG (calcium modulating ligand)
- CDH7 (cadherin 7)
- CEP104 (centrosomal protein 104)
- CLCC1 (chloride channel CLIC like 1)
- COX18 (cytochrome c oxidase assembly factor COX18)
- DHDDS (dehydrodolichyl diphosphate synthase subunit)
- DHODH (dihydroorotate dehydrogenase (quinone))
- DSN1 (DSN1 component of MIS12 kinetochore complex)
- DTD2 (D-aminoacyl-tRNA deacylase 2)
- EPG5 (ectopic P-granules 5 autophagy tethering factor)
- EVI5 (ecotropic viral integration site 5)
- FBXO45 (F-box protein 45)
- FNDC3B (fibronectin type III domain containing 3B)
- FNIP1 (folliculin interacting protein 1)
- FOLR1 (folate receptor alpha)
- FUT2 (fucosyltransferase 2 (H blood group))
- FYTTD1 (forty-two-three domain containing 1)
- GAPVD1 (GTPase activating protein and VPS9 domains 1)
- GARIN1A (golgi associated RAB2 interactor 1A)
- GEMIN4 (gem nuclear organelle associated protein 4)
- GLUL (glutamate-ammonia ligase)
- GOLGA3 (golgin A3)
- GP5 (glycoprotein V platelet)
- GPBP1 (GC-rich promoter binding protein 1)
- GPKOW (G-patch domain and KOW motifs)
- INMT (indolethylamine N-methyltransferase)
- KIAA1328 (KIAA1328)
- LLGL1 (LLGL scribble cell polarity complex component 1)
- MANSC1 (MANSC domain containing 1)
- MED16 (mediator complex subunit 16)
- MICOS10 (mitochondrial contact site and cristae organizing system subunit 10)
- MIER3 (MIER family member 3)
- MOCS3 (molybdenum cofactor synthesis 3)
- MRNIP (MRN complex interacting protein)
- MSL2 (MSL complex subunit 2)
- MYADM (myeloid associated differentiation marker)
- NCMAP (non-compact myelin associated protein)
- NDUFS5 (NADH:ubiquinone oxidoreductase subunit S5)
- NUDT7 (nudix hydrolase 7)
- PIGR (polymeric immunoglobulin receptor)
- PJVK (pejvakin)
- PLLP (plasmolipin)
- PNMA2 (PNMA family member 2)
- PURB (purine rich element binding protein B)
- QPCTL (glutaminyl-peptide cyclotransferase like)
- RAB33B (RAB33B, member RAS oncogene family)
- RAB4A (RAB4A, member RAS oncogene family)
- SCNM1 (sodium channel modifier 1)
- SFT2D2 (SFT2 domain containing 2)
- SIT1 (signaling threshold regulating transmembrane adaptor 1)
- SLC1A5 (solute carrier family 1 member 5)
- SLC27A1 (solute carrier family 27 member 1)
- SLC60A1 (solute carrier family 60 member 1)
- SNRPD3 (small nuclear ribonucleoprotein D3 polypeptide)
- SPAST (spastin)
- STK38 (serine/threonine kinase 38)
- SYTL3 (synaptotagmin like 3)
- TACO1 (translational activator of cytochrome c oxidase I)
- TES (testin LIM domain protein)
- TMEM120B (transmembrane protein 120B)
- TMPRSS12 (transmembrane serine protease 12)
- TNFRSF13C (TNF receptor superfamily member 13C)
- TTC21B (tetratricopeptide repeat domain 21B)
- UGGT1 (UDP-glucose glycoprotein glucosyltransferase 1)
- WARS1 (tryptophanyl-tRNA synthetase 1)
- WSB1 (WD repeat and SOCS box containing 1)
- YME1L1 (YME1 like 1 ATPase)
- ZMYM1 (zinc finger MYM-type containing 1)
- ZNF117 (zinc finger protein 117)
- ZNF17 (zinc finger protein 17)
- ZNF417 (zinc finger protein 417)
- ZNF460 (zinc finger protein 460)
- ZNF548 (zinc finger protein 548)
- ZNF641 (zinc finger protein 641)
- ZNF681 (zinc finger protein 681)
- ZNF695 (zinc finger protein 695)
- ZNF708 (zinc finger protein 708)
- ZNF749 (zinc finger protein 749)
- ZYG11A (zyg-11 family member A, cell cycle regulator)

Weak evidence from HITS-CLIP, PMID 23706177 (21):
- ARL8B (ARF like GTPase 8B)
- BRI3BP (BRI3 binding protein)
- COX6B1 (cytochrome c oxidase subunit 6B1)
- DUSP19 (dual specificity phosphatase 19)
- EIF4A3 (eukaryotic translation initiation factor 4A3)
- EXOSC2 (exosome component 2)
- F2RL2 (coagulation factor II thrombin receptor like 2)
- IBA57 (iron-sulfur cluster assembly factor IBA57)
- IKZF3 (IKAROS family zinc finger 3)
- INTS7 (integrator complex subunit 7)
- ITGA3 (integrin subunit alpha 3)
- KAT7 (lysine acetyltransferase 7)
- PHACTR4 (phosphatase and actin regulator 4)
- PLEKHB2 (pleckstrin homology domain containing B2)
- PRIM2 (DNA primase subunit 2)
- PRXL2C (peroxiredoxin like 2C)
- SAR1A (secretion associated Ras related GTPase 1A)
- SLC11A2 (solute carrier family 11 member 2)
- SMS (spermine synthase)
- TRMT9B (tRNA methyltransferase 9B (putative))
- ZNF573 (zinc finger protein 573)

Weak evidence from HITS-CLIP, PMID 23824327 (197):
PRECSIT, AFG2A, NDUFA7, ABI2, CCDC77, POLR3D, GPC4, PRICKLE1, TNS4, RPH3AL, ITGB3, ATF6, CCNF, SGTB, SLC10A6, PLEKHA1, RFTN2, NANOS1, AQP6, MTMR10, IGSF6, GGCX, MMAB, PPM1D, UPK3BL1,
SMAD9, CPSF2, CHMP1B, MARCHF6, TIAL1, POPDC1, PMPCA, STRIP2, PCNP, UQCRQ, PLD6, PRRG4, AHR, CCL22, TIMM50, WWTR1, NAV1, SLC16A4, CRKL, HSD17B12, TRIM13, SSR3, TOR1AIP2, CRTAP, STK4,
UBE2D4, APOBEC3F, TTC9C, SLC38A7, ACAP2, HOOK3, OSBPL10, ZNF264, NPR1, ERCC6L2, NUP43, PPEF2, DNAJC10, MOB1B, RBBP4, DNAL1, HINT1, SCD5, CLEC7A, ATP1B4, ZNF665, TMEM91, DESI1, OSBPL2, TTC39B,
ANGPT4, WDR75, FRRS1, SYNJ2, TBC1D19, ANKFY1, NKRF, AGAP9, SLC1A2, PTRH2, CBY3, LRRC47, FOSL2, KLLN, SLC19A3, TMPRSS11BNL, RBMS2, CLSTN1, RAB36, SCUBE3, WIZ, POLR2J3, KLHL26, ZNF451, CDKAL1,
PAPOLA, ACAA2, DSEL, ULBP3, ARSK, THAP5, ING1, WDR55, TLN1, ZNF280C, PDE7A, GCNT4, PPM1L, FBXW8, LINC00598, MACF1, XKR4, SNRPD1, RPL7L1, ZKSCAN3, PLCE1, TRIM65, COXFA4P1, POLR3K, LRIG2,
ZNF701, EHD2, PCDHB11, CAPN7, SNX1, CRCP, EXTL3, RAP2B, RHOF, KIAA1210, CD3D, NHLRC2, MSRB2, BPNT1, ZNF324B, GLP2R, CSTF1, TASOR, PLEKHH1, SLC29A4, PGAM5, ZNF770, ATP6V1A, KIF1C, WHAMM,
SLC25A34, LYSET, LONRF2, PAQR5, IGF1, TRIM66, PPTC7, CAPZB, RRAD, MYH9, ZSCAN29, ATL3, NUP155, FAT3, RNF24, MRPS16, EBNA1BP2, ZNF124, ZNF284, TMTC1, HECTD3, MRO, RASSF9, CHORDC1, TRUB2,
CEP97, DOCK7, CEP43, SSR1, AKIP1, RMDN1, ARMH3, TRAF3IP2, TESMIN, NUDT19, ZNF500, UBXN2B, CRIPT, ZNF878, MBL2, MCF2L2, SLFN12L, TOX4, ZNF607, KLHL21, CPM, CERT1

Weak evidence from HITS-CLIP, PMID 24906430 (1):
UBLCP1

Weak evidence from HITS-CLIP, PMID 27418678 (11):
- ARL5C (ARF like GTPase 5C)
- CERS4 (ceramide synthase 4)
- MAPKAPK5 (MAPK activated protein kinase 5)
- MATN3 (matrilin 3)
- NRIP3 (nuclear receptor interacting protein 3)
- RAB21 (RAB21, member RAS oncogene family)
- RBM43 (RNA binding motif protein 43)
- SHISA2 (shisa family member 2)
- SOX6 (SRY-box transcription factor 6)
- TRAPPC2 (trafficking protein particle complex subunit 2)
- TVP23C (trans-golgi network vesicle protein 23 homolog C)

Weak evidence from PAR-CLIP, PMID 20371350 (17):
- ARPC3 (actin related protein 2/3 complex subunit 3)
- DNAH10OS (dynein axonemal heavy chain 10 opposite strand)
- DNAJC24 (DnaJ heat shock protein family (Hsp40) member C24)
- ETV3 (ETS variant transcription factor 3)
- EXOC8 (exocyst complex component 8)
- GCFC2 (GC-rich sequence DNA-binding factor 2)
- GPRC5C (G protein-coupled receptor class C group 5 member C)
- HES6 (hes family bHLH transcription factor 6)
- IQSEC3 (IQ motif and Sec7 domain ArfGEF 3)
- ONECUT3 (one cut homeobox 3)
- PLAGL2 (PLAG1 like zinc finger 2)
- SLC35E2A (solute carrier family 35 member E2A (pseudogene))
- SUSD1 (sushi domain containing 1)
- TFIP11 (tuftelin interacting protein 11)
- TPCN2 (two pore segment channel 2)
- TRIB1 (tribbles pseudokinase 1)
- ZBTB37 (zinc finger and BTB domain containing 37)

Weak evidence from PAR-CLIP, PMID 21572407 (7):
- TMEM33 (transmembrane protein 33)
- KLF8 (KLF transcription factor 8)
- LY6G5B (lymphocyte antigen 6 family member G5B)
- TJAP1 (tight junction associated protein 1)
- C19orf47 (chromosome 19 open reading frame 47)
- SPTLC2 (serine palmitoyltransferase long chain base subunit 2)
- BMP3 (bone morphogenetic protein 3)

Weak evidence from PAR-CLIP, PMID 22012620 (5):
- RPRD2 (regulation of nuclear pre-mRNA domain containing 2)
- DYRK2 (dual specificity tyrosine phosphorylation regulated kinase 2)
- PHC1 (polyhomeotic homolog 1)
- CRIPTO3 (cripto, EGF-CFC family member 3)
- MBOAT2 (membrane bound glycerophospholipid O-acyltransferase 2)

Weak evidence from PAR-CLIP, PMID 22100165 (4):
AQR, BEST3, RAD51B, ZNF491

Weak evidence from PAR-CLIP, PMID 23446348 (41):
- ZCCHC8 (zinc finger CCHC-type containing 8)
- ESCO2 (establishment of sister chromatid cohesion N-acetyltransferase 2)
- SUMF2 (sulfatase modifying factor 2)
- CEP20 (centrosomal protein 20)
- LSG1 (large 60S subunit nuclear export GTPase 1)
- PRKAR2A (protein kinase cAMP-dependent type II regulatory subunit alpha)
- UBXN2A (UBX domain protein 2A)
- ALG10B (ALG10 alpha-1,2-glucosyltransferase B)
- TMEM41B (transmembrane protein 41B)
- DFFA (DNA fragmentation factor subunit alpha)
- ARL5B (ARF like GTPase 5B)
- ZNF70 (zinc finger protein 70)
- GNG4 (G protein subunit gamma 4)
- ZNF250 (zinc finger protein 250)
- NRF1 (nuclear respiratory factor 1)
- NCKIPSD (NCK interacting protein with SH3 domain)
- SLC25A45 (solute carrier family 25 member 45)
- NKAP (NFKB activating protein)
- DNAJC8 (DnaJ heat shock protein family (Hsp40) member C8)
- RRP7A (ribosomal RNA processing 7 homolog A)
- FBXW2 (F-box and WD repeat domain containing 2)
- ZNF860 (zinc finger protein 860)
- SUGT1 (SGT1 assembly cochaperone of MIS12 kinetochore complex)
- TMEM167A (transmembrane protein 167A)
- ZFAND4 (zinc finger AN1-type containing 4)
- SF3B3 (splicing factor 3b subunit 3)
- TNRC6A (trinucleotide repeat containing adaptor 6A)
- XIAP (X-linked inhibitor of apoptosis)
- RPP30 (ribonuclease P/MRP subunit p30)
- TMEM11 (transmembrane protein 11)
- ZNF703 (zinc finger protein 703)
- DNAH17 (dynein axonemal heavy chain 17)
- ADAMTS4 (ADAM metallopeptidase with thrombospondin type 1 motif 4)
- IRAK3 (interleukin 1 receptor associated kinase 3)
- PDGFRA (platelet derived growth factor receptor alpha)
- DUSP28 (dual specificity phosphatase 28)
- METTL14 (methyltransferase 14, N6-adenosine-methyltransferase non-catalytic subunit)
- GHITM (growth hormone inducible transmembrane protein)
- FTO (FTO alpha-ketoglutarate dependent dioxygenase)
- RAD51 (RAD51 recombinase)
- MED28 (mediator complex subunit 28)

Weak evidence from PAR-CLIP, PMID 23592263 (97):
ACADL ADA2 ADAR B3GALT5 BAK1 BTF3L4 CES3 CIAPIN1 CLSPN COL5A1 CRISPLD2 CRLF3 CTDNEP1 CTNND1 CYP20A1 CYP2W1 DDX19A DHX40 DISC1 DPH2 DPM2 EPHB2 FADS6 FBXL18 FEM1A
GCDH GIGYF1 HAUS3 HAVCR2 HNRNPUL1 HOXC4 KANSL1 KBTBD12 KHSRP KLHDC8A LAX1 LRRC20 MAT2A MAZ MBD6 MIGA2 MLLT1 MORN4 MPLKIP MRPL12 MYH11 NCOR2 NOA1 OPA3 OTULINL
PDE7B PFKFB3 PGAM4 PGM2L1 PHAX PHF12 PIM3 PITPNA PLXND1 PNPLA6 QDPR RAB2B RARA RBM8A RFT1 SACK1B SCAMP4 SERAC1 SIGLEC14 SIPA1 SLC35F6 SLC7A5 SRRD SSBP2 TANGO2
TBXA2R TLCD2 TM6SF2 TMEM184C TMEM209 TMEM239 TMEM63C TOMM20 TSPYL4 TTLL1 TTLL9 UBE2B UST WNT7B XRCC6 YAE1 ZFP69B ZNF317 ZNF394 ZNF490 ZNF557 ZNF584

Weak evidence from PAR-CLIP, PMID 24398324 (3):
KRT8 SNTN H2BC5

Weak evidence from PAR-CLIP, PMID 26701625 (67):
- SPEM1 (spermatid maturation 1)
- CHST1 (carbohydrate sulfotransferase 1)
- RPAP1 (RNA polymerase II associated protein 1)
- NPTXR (neuronal pentraxin receptor)
- TGFBR3L (transforming growth factor beta receptor 3 like)
- SLC5A5 (solute carrier family 5 member 5)
- CLEC17A (C-type lectin domain containing 17A)
- CRY2 (cryptochrome circadian regulator 2)
- ALDOA (aldolase, fructose-bisphosphate A)
- SMC1A (structural maintenance of chromosomes 1A)
- TCTN2 (tectonic family member 2)
- NBL1 (NBL1, DAN family BMP antagonist)
- KLC2 (kinesin light chain 2)
- MYO18A (myosin XVIIIA)
- ULK2 (unc-51 like autophagy activating kinase 2)
- NTSR1 (neurotensin receptor 1)
- GTF3C1 (general transcription factor IIIC subunit 1)
- KLHDC10 (kelch domain containing 10)
- PHC2 (polyhomeotic homolog 2)
- PPP2R1A (protein phosphatase 2 scaffold subunit Aalpha)
- FURIN (furin, paired basic amino acid cleaving enzyme)
- TRMU (tRNA mitochondrial 2-thiouridylase)
- MICOS10-NBL1 (MICOS10-NBL1 readthrough)
- CSNK1D (casein kinase 1 delta)
- PELP1 (proline, glutamate and leucine rich protein 1)
- YY1 (YY1 transcription factor)
- PEAK1 (pseudopodium enriched atypical kinase 1)
- EIF1AD (eukaryotic translation initiation factor 1A domain containing)
- TSKU (tsukushi, small leucine rich proteoglycan)
- BCL2L1 (BCL2 like 1)
- ZNF726 (zinc finger protein 726)
- GEN1 (GEN1 structure-specific endonuclease)
- ADRM1 (ADRM1 26S proteasome ubiquitin receptor)
- ZBTB3 (zinc finger and BTB domain containing 3)
- CDCP1 (CUB domain containing protein 1)
- MYPN (myopalladin)
- SETD7 (SET domain containing 7, histone lysine methyltransferase)
- SART3 (spliceosome associated factor 3, U4/U6 recycling protein)
- NCEH1 (neutral cholesterol ester hydrolase 1)
- PGAM1 (phosphoglycerate mutase 1)
- RAB1B (RAB1B, member RAS oncogene family)
- HMGA1 (high mobility group AT-hook 1)
- MICB (MHC class I polypeptide-related sequence B)
- SUPT7L (SPT7 like, STAGA complex subunit gamma)
- PCCB (propionyl-CoA carboxylase subunit beta)
- BICDL1 (BICD family like cargo adaptor 1)
- KCNK5 (potassium two pore domain channel subfamily K member 5)
- IP6K1 (inositol hexakisphosphate kinase 1)
- RNF187 (ring finger protein 187)
- GPRC5A (G protein-coupled receptor class C group 5 member A)
- C17orf75 (chromosome 17 open reading frame 75)
- ZNF560 (zinc finger protein 560)
- PSME3 (proteasome activator subunit 3)
- DUSP4 (dual specificity phosphatase 4)
- KDM2A (lysine demethylase 2A)
- PGBD4 (piggyBac transposable element derived 4)
- KLHL36 (kelch like family member 36)
- FAHD1 (FAH domain containing oxaloacetate decarboxylase 1)
- ZNF587 (zinc finger protein 587)
- NACC1 (nucleus accumbens associated 1)
- AGAP1 (ArfGAP with GTPase domain, ankyrin repeat and PH domain 1)
- YWHAZ (tyrosine 3-monooxygenase/tryptophan 5-monooxygenase activation protein zeta)
- AHDC1 (AT-hook DNA binding motif containing 1)
- CDKN1A (cyclin dependent kinase inhibitor 1A)
- TERF1 (telomeric repeat binding factor 1)
- C11orf98 (chromosome 11 open reading frame 98)
- PLCD3 (phospholipase C delta 3)

Weak evidence from PAR-CLIP, PMID 27292025 (88):
- ABCG8 (ATP binding cassette subfamily G member 8)
- ASPA (aspartoacylase)
- BCL10 (BCL10 immune signaling adaptor)
- BKGD (beta-keto-L-gulonate decarboxylase)
- C6orf132 (chromosome 6 open reading frame 132)
- CDC42EP4 (CDC42 effector protein 4)
- CDR1 (cerebellar degeneration related 1)
- CGNL1 (cingulin like 1)
- CNBP (CCHC-type zinc finger nucleic acid binding protein)
- CRPPA (CDP-L-ribitol pyrophosphorylase A)
- CYP51A1 (cytochrome P450 family 51 subfamily A member 1)
- CYTH2 (cytohesin 2)
- DMKN (dermokine)
- DNTTIP2 (deoxynucleotidyltransferase terminal interacting protein 2)
- EEF2K (eukaryotic elongation factor 2 kinase)
- ESF1 (ESF1 nucleolar pre-rRNA processing protein)
- FAM151B (family with sequence similarity 151 member B)
- FAM241A (family with sequence similarity 241 member A)
- FBXO48 (F-box protein 48)
- FDXACB1 (ferredoxin-fold anticodon binding domain containing 1)
- FOXK1 (forkhead box K1)
- FOXP4 (forkhead box P4)
- GCNT3 (glucosaminyl (N-acetyl) transferase 3, mucin type)
- GINM1 (glycosylated integral membrane protein 1)
- GIPC1 (GIPC PDZ domain containing family member 1)
- GNAI3 (G protein subunit alpha i3)
- GNPTG (N-acetylglucosamine-1-phosphate transferase subunit gamma)
- HEXA (hexosaminidase subunit alpha)
- HOMEZ (homeobox and leucine zipper encoding)
- IGSF8 (immunoglobulin superfamily member 8)
- INTS13 (integrator complex subunit 13)
- LRRC3C (leucine rich repeat containing 3C)
- MDM2 (MDM2 proto-oncogene)
- MRPS23 (mitochondrial ribosomal protein S23)
- MSMO1 (methylsterol monooxygenase 1)
- MYOM2 (myomesin 2)
- NFAT5 (nuclear factor of activated T cells 5)
- NOL9 (nucleolar protein 9)
- NPC1L1 (NPC1 like intracellular cholesterol transporter 1)
- OCIAD2 (OCIA domain containing 2)
- PDZD8 (PDZ domain containing 8)
- PLEKHG3 (pleckstrin homology and RhoGEF domain containing G3)
- POTEG (POTE ankyrin domain family member G)
- POTEM (POTE ankyrin domain family member M)
- PPFIBP1 (PPFIB scaffold protein 1)
- PPP1R12B (protein phosphatase 1 regulatory subunit 12B)
- PPP1R3G (protein phosphatase 1 regulatory subunit 3G)
- PRR5-ARHGAP8 (PRR5-ARHGAP8 readthrough)
- PTK6 (protein tyrosine kinase 6)
- RAB5B (RAB5B, member RAS oncogene family)
- RANBP6 (RAN binding protein 6)
- RASA4 (RAS p21 protein activator 4)
- RDH10 (retinol dehydrogenase 10)
- REEP3 (receptor accessory protein 3)
- RESF1 (retroelement silencing factor 1)
- RIF1 (replication timing regulatory factor 1)
- RPL18A (ribosomal protein L18a)
- S1PR2 (sphingosine-1-phosphate receptor 2)
- SCO1 (synthesis of cytochrome C oxidase 1)
- SCRG1 (stimulator of chondrogenesis 1)
- SENP5 (SUMO specific peptidase 5)
- SERTAD1 (SERTA domain containing 1)
- SP140L (SP140 like nuclear body protein)
- SPATA2 (spermatogenesis associated 2)
- SRSF7 (serine and arginine rich splicing factor 7)
- STX3 (syntaxin 3)
- STYX (serine/threonine/tyrosine interacting protein)
- TCF23 (transcription factor 23)
- TGS1 (trimethylguanosine synthase 1)
- TMED10 (transmembrane p24 trafficking protein 10)
- TNNI1 (troponin I1, slow skeletal type)
- TRAPPC2B (trafficking protein particle complex subunit 2B)
- TRIM72 (tripartite motif containing 72)
- TRMO (tRNA methyltransferase O)
- TTL (tubulin tyrosine ligase)
- TXNDC16 (thioredoxin domain containing 16)
- TYRO3 (TYRO3 protein tyrosine kinase)
- USP6NL (USP6 N-terminal like)
- VPS53 (VPS53 subunit of GARP complex)
- WFDC8 (WAP four-disulfide core domain 8)
- XTBD1 (XRN2 binding domain containing 1)
- YES1 (YES proto-oncogene 1, Src family tyrosine kinase)
- YPEL2 (yippee like 2)
- YWHAB (tyrosine 3-monooxygenase/tryptophan 5-monooxygenase activation protein beta)
- ZNF329 (zinc finger protein 329)
- ZNF713 (zinc finger protein 713)
- ZNF790 (zinc finger protein 790)
- ZSCAN22 (zinc finger and SCAN domain containing 22)

microRNA: hsa-miR-3689c
